Organism: Vesicomyosocius okutanii subsp. Calyptogena okutanii (strain HA)

Sub-pathway: heme O from protoheme
Step 1 of 1: Protoheme IX farnesyltransferase, gene cyoE (COSY_0030), UniProt A5CXZ0, EC 2.5.1.141
  heme b + (2E,6E)-farnesyl diphosphate + H2O = Fe(II)-heme o + diphosphate [RHEA:28070]
  Location: Cell inner membrane; Multi-pass membrane protein
  Function: Converts heme B (protoheme IX) to heme O by substitution of the vinyl group on carbon 2 of heme B porphyrin ring with a hydroxyethyl farnesyl side group.
  Evidence for the pathway: by sequence model

Pathway: heme O biosynthesis (porphyrin-containing compound metabolism) in Vesicomyosocius okutanii subsp. Calyptogena okutanii (strain HA).
